Phytohormones Trigger Drought Tolerance in Crop Plants: Outlook and Future Perspectives
Phytohormones Trigger Drought Tolerance in Crop Plants: Outlook and Future Perspectives. Shehzad Iqbal, et al. Front Plant Sci. 2021;12:799318. PMC8792739, F4

Biosynthesis and signaling of salicylic acid. (A) In Arabidopsis, a model for salicylic acid (SA) production has been proposed. Genetic investigations showed the isochorismate pathway in the upper panel. Biochemical research showed the phenylpropanoid pathway in the lower panel. (B) NPR1 forms an oligomer in the cytosol in cells with low SA levels, and NPR3 and NPR4 bind leftover NPR1 in the nucleus to block NPR1 activity. NPR1 becomes monomeric and reaches the nucleus in cells with high SA levels, where SA binds to NPR3 and NPR4 to disrupt their transcriptional repression action. NPR1 interacts with TGAs in SA-responsive promoters, causing defensive responses to be activated. BA2H stands for benzoic acid 2-hydroxylase; ICS stands for isochorismate synthase; IPL stands for isochorismate pyruvate lyase; NPR stands for non-expresser of pathogenesis-related genes; PAL stands for phenylalanine ammonia lyase; SA stands for salicylic acid; TGA stands for TGACG-binding factor. Adapted from .
